MNXR198618: 1,2-Dihydroxy-1,2-dihydrophenylacetyl-CoA Hydratase/Isomerase/Ketothiolase complex

Reaction: acetyl-CoA + H2 + (3S)-3-Hydroxyadipyl-CoA = 1,2-Dihydroxy-1,2-dihydrophenylacetyl-CoA + CoA + 2 H2O
Not balanced or not checked.
Compounds:
- acetyl-CoA (MNXM1104266; chebi:57288), C23H34N7O17P3S, charge -4, SMILES CC(=O)SCCNC(=O)CCNC(=O)[C@H](O)C(C)(C)COP(=O)([O-])OP(=O)([O-])OC[C@H]1O[C@@H](N2C=NC3=C2N=CN=C3N)[C@H](O)[C@@H]1OP(=O)([O-])[O-]
- H2 (MNXM1108018; chebi:18276), H2, charge 0, SMILES [H][H]
- (3S)-3-Hydroxyadipyl-CoA (MNXM1363953; biggM:3hadpcoa)
- 1,2-Dihydroxy-1,2-dihydrophenylacetyl-CoA (MNXM6576; biggM:2dhphaccoa)
- CoA (MNXM727276; chebi:57287), C21H32N7O16P3S, charge -4, SMILES CC(C)(COP(=O)([O-])OP(=O)([O-])OC[C@H]1O[C@@H](N2C=NC3=C2N=CN=C3N)[C@H](O)[C@@H]1OP(=O)([O-])[O-])[C@@H](O)C(=O)NCCC(=O)NCCS
- H2O (WATER; mnx:WATER), H2O, charge 0, SMILES [H]O[H]

The same reaction in each source database:
- BiGG DHPACCOAHIT (1,2-Dihydroxy-1,2-dihydrophenylacetyl-CoA Hydratase/Isomerase/Ketothiolase complex): (3S)-3-Hydroxyadipyl-CoA + Acetyl-CoA + H+ + Hydrogen = Coenzyme A + 2 H2O H2O + 1,2-Dihydroxy-1,2-dihydrophenylacetyl-CoA
